Pathway figure: Alternate use of B2R and B1R in cardioprotection in non-diabetic and diabetic mice, respectively, during cardiac ischemia-reperfusion
Paper: Kinins and Kinin Receptors in Cardiovascular and Renal Diseases. Jean-Pierre Girolami, et al. Pharmaceuticals (Basel). 2021 Mar;14(3):240. PMC8000381, Figure 1
Candidate Homo sapiens genes, from OCR of the figure and alias matching: FBXW7

Caption: Alternate use of B2R and B1R in cardioprotection in non-diabetic and diabetic mice, respectively, during cardiac ischemia-reperfusion. B1R ago: pharmacological B1R agonist; B2R ago: pharmacological B2R agonist. G: G proteins; pAkT: phosphoinositide 3 kinase/Akt; pERK1/2: extracellular signal-regulated kinase1/2; pGSK3b: glycogen synthase-kinase3; p is for phosphorylated forms of the enzymes. Note that B1R but not B2R synthesis increases more than three times in the diabetic heart. Infarct size-reducing effect is associated with activation of the so-called “Reperfusion Ischemia Salvage Kinase (RISK)” pathway and inhibition of GSK-3β. Based on data presented in [].
